MNXR194085: reaction in the MetaNetX namespace

Reaction: holo-[aryl-carrier protein] + 3,4-dihydroxybenzoyl-5'-AMP = 3,4-dihydroxybenzoyl-[aryl-carrier protein] + AMP
Not balanced or not checked.
Compounds:
- holo-[aryl-carrier protein] (MNXM1134978; rheaG:15903)
- 3,4-dihydroxybenzoyl-5'-AMP (MNXM9955; chebi:144942), C17H17N5O10P, charge -1, SMILES NC1=NC=NC2=C1N=CN2[C@@H]1O[C@H](COP(=O)([O-])OC(=O)C2=CC=C(O)C(O)=C2)[C@@H](O)[C@H]1O
- 3,4-dihydroxybenzoyl-[aryl-carrier protein] (MNXM1134980; rheaG:15941)
- AMP (MNXM728294; chebi:456215), C10H12N5O7P, charge -2, SMILES NC1=NC=NC2=C1N=CN2[C@@H]1O[C@H](COP(=O)([O-])[O-])[C@@H](O)[C@H]1O

The same reaction in each source database:
- Rhea 62476: 3,4-dihydroxybenzoyl-5'-AMP + holo-[aryl-carrier protein] = 3,4-dihydroxybenzoyl-[aryl-carrier protein] + AMP + H(+)
